Mandestrobin: biotransformation pathway (enviPath, EAWAG-SOIL)

The active substance S-2200 (mandestrobin) is a racemic mixture (1:1) of the two isomers S-2167 (S-2200 R-isomer) and S-2354 (S-2200 S-isomer). In order to determine the route of degradation of the active substance mandestrobin (S-2200) in soil separate studies with the two isomers were conducted. No isomerisation occurred during any of the studies. The route of degradation under aerobic conditions was assessed for both isomers (S-2167 and S-2354) separately on six EU soils (pH 5.5-7.7, OC 1.3-3.8 %). Under standard aerobic conditions (20 °C), S-2167 (labelled in the benzyl- or phenoxy-ring) degraded mainly to CO2, bound residues and up to five metabolites. Levels of CO2 after 120 days incubation were in the range of 4.2 – 34.4 % of AR. Levels of bound residues increased steadily during the study period to reach at the end of the study values between 6.7 % and 33.2 % of AR. The metabolite 5-COOH-S-2200 was detected as a major metabolite reaching up to a mean maximum of 19.7% of applied radioactivity after 59 d. The metabolite 2-COOH-S-2200 was present at ≥ 5% and ≤ 10 % with a mean maximum of 8.7 % of applied radioactivity after 60 d. The metabolite DX-CA-S-2200 was detected at a maximum of 3.3 % 120 DAT and the metabolites MCBX and De-Xy-S-2200 did not exceed 1% in any soil at any timepoint. All other metabolites individually accounted for less than 3%. The route of degradation of S-2354 is very similar to that of S-2167: S-2354 (labelled in the benzyl-ring) degraded mainly to CO2, bound residues and up to five metabolites, too. Levels of CO2 after 120 days incubation were 4.4 –27.1 % of AR, levels of bound residues were between 6.4 % and 29.7 % of AR at the completion of the 120 days incubation. The major metabolite 5-COOH-S-2200 reached up to 16.1 % of applied radioactivity after 60 d. All other metabolites, including 2-COOH-S-2200 (max. 4.8 % AR, 120 DAT), DX-CA-S-2200/De-Xy-S-2200 (max. 4.1 % AR, 120 DAT), MCBX (<1 % AR) and unknown metabolites, individually accounted for less than 5 % AR. The route of degradation was qualitatively and quantitatively the same for both isomers. Based on the combined results for the racemate, the metabolite 5-COOH-S-2200 reached a maximum of 18.0 % and the metabolite 2-COOH-S-2200 reached a maximum of 6.7 %.